Organism: Gallus gallus
Source: PhosphoSitePlus regulatory sites

Modified sites with a known effect (1):
- T534 phosphorylation: SPLNITStPPPDTSS | function: activity, inhibited | process: transcription, inhibited | PMID 11687575

Protein: BMAL1 (aryl hydrocarbon receptor nuclear translocator like)
Protein type: DNA-binding; Transcription factor
UniProt: Q9I8T7
